EC 1.13.11.11, tryptophan 2,3-dioxygenase (SABIO-RK enzyme)
Other names: L-tryptophan:oxygen 2,3-oxidoreductase (decyclizing); tryptophan pyrrolase (ambiguous); tryptophanase; tryptophan oxygenase; tryptamine 2,3-dioxygenase; tryptophan peroxidase; indoleamine 2,3-dioxygenase (ambiguous); indolamine 2,3-dioxygenase (ambiguous); L-tryptophan pyrrolase; TDO; L-tryptophan 2,3-dioxygenase
Class: Oxidoreductases > Acting on single donors with incorporation of molecular oxygen > With incorporation of two atoms of oxygen

Reactions measured:
- L-Tryptophan + O2 <-> Formylkynurenine
- L-Tryptophan + O2 <-> L-Formylkynurenine
- O2 + 6-Methyltryptophan <-> 6-Methyl-N-formylkynurenine
- O2 + 5-Methyltryptophan <-> 5-Methyl-N-formylkynurenine
- O2 + 5-Fluorotryptophan <-> 5-Fluoro-N-formylkynurenine
- O2 + 6-Fluorotryptophan <-> 6-Fluoro-N-formylkynurenine
- L-Tryptophan + Fe3+ + Heme + Tryptophan 2,3-dioxygenase <-> Enzyme-ferric Fe(III) heme-Tryptophan complex
- L-Tryptophan + Fe2+ + Heme + Tryptophan 2,3-dioxygenase <-> Enzyme-ferrous Fe(II) heme-Tryptophan complex
- Fe3+ + Heme + 6-Fluorotryptophan + Tryptophan 2,3-dioxygenase <-> Enzyme-ferric Fe(III) heme-Fluorotryptophan complex
- Fe3+ + Heme + 5-Fluorotryptophan + Tryptophan 2,3-dioxygenase <-> Enzyme-ferric Fe(III) heme-Fluorotryptophan complex
- Fe2+ + Heme + 6-Fluorotryptophan + Tryptophan 2,3-dioxygenase <-> Enzyme-ferrous Fe(II) heme-Fluorotryptophan complex
- Fe2+ + Heme + 5-Fluorotryptophan + Tryptophan 2,3-dioxygenase <-> Enzyme-ferrous Fe(II) heme-Fluorotryptophan complex
- Fe2+ + Heme + Indole-3-propionic acid + Tryptophan 2,3-dioxygenase <-> Enzyme-ferrous Fe(II) heme-Indolepropionic acid complex
- Fe2+ + Heme + Tryptophan 2,3-dioxygenase + alpha-Methyltryptophan <-> Enzyme-ferrous Fe(II) heme-Tryptophan complex
- O2 + L-1-Methyltryptophan <-> N-Formyl-methyl-L-kynurenine
- O2 + D-Tryptophan <-> N-Formyl-D-kynurenine
- Fe3+ + Cyanide + Heme + Tryptophan 2,3-dioxygenase <-> Enzyme-ferric Fe(III) heme-Cyanide complex
- Fe2+ + Carbon monoxide + Heme + Tryptophan 2,3-dioxygenase <-> Enzyme-ferrous Fe(II) heme-CO complex
- Carbon monoxide + Enzyme-ferrous Fe(II) heme-Tryptophan complex <-> Enzyme-ferrous Fe(II) heme-CO-Tryptophan complex